Organism: Homo sapiens
Source: DisGeNet, disease

Members (23):
- ARID1A, ATM, BAX, BRAF, CARD11, CD28, CDKN2A, CTCF, CTLA4, DNMT3A, FAS, FGFR3, IRF4, MCL1, MIR22HG, NFKB2, PLCG1, PRKCQ, RHOA, STAT5B, TNFAIP3, TP53, ZEB1

Category: Lymphoma, T-Cell, Cutaneous